# Glucoamylase, intracellular sporulation-specific (SGA1, YIL099W, UniProt P08019); also called 1,4-alpha-D-glucan glucohydrolase, Glucan 1,4-alpha-glucosidase

Organism: Saccharomyces cerevisiae S288C
EC: 3.2.1.3
Location: Cytoplasmic
General function: Involved in catalytic activity
Specific function: Hydrolysis of terminal (1->4)-linked alpha-D- glucose residues successively from non-reducing ends of the chains with release of beta-D-glucose

## Reactions
Glycogen + water => D-Glucose

## Pathways
Starch and sucrose metabolism (PW002481); Starch and sucrose metabolism (ec00500)

## Metabolites
D-Glucose; Glycogen; water

## Gene Ontology
Function: catalytic activity; hydrolase activity; hydrolase activity, acting on glycosyl bonds; hydrolase activity, hydrolyzing O-glycosyl compounds; glucosidase activity; glucan 1,4-alpha-glucosidase activity
Process: metabolic process; primary metabolic process; carbohydrate metabolic process; polysaccharide metabolic process

## References
PMID 3106330, PMID 9169870, PMID 3141213